Itln1: innate immunity interactions
Curated in InnateDB. Organism: Mus musculus.

Tal1 interacts with Itln1 (physical association; Itln1 dna). chromatin immunoprecipitation assay, hematopoietic progenitor cell, hematopoietic cell line, PMID 19346495